Ednra (MGI:MGI:105923)
Organism: Mus musculus
Type: Gene Ontology causal activity model

Annotated activities:
- Ednra has G protein-coupled receptor activity [author statement supported by traceable reference: PMID 11546805]
- Ednra has endothelin receptor activity [mutant phenotype: PMID 9449664]
- Ednra acts causally upstream of or within neural crest cell development (results in development of migratory neural crest cell) [mutant phenotype: PMID 15306564]
- Ednra acts causally upstream of or within branching involved in blood vessel morphogenesis (occurs in dorsal aorta) [genetic interaction: PMID 15664398]
- Ednra acts causally upstream of or within neural crest cell development (occurs in 1st branchial arch mesenchyme derived from neural crest; results in development of migratory cranial neural crest cell) [mutant phenotype: PMID 15327783]
- Ednra acts causally upstream of or within neural crest cell development (occurs in hyoid cartilage condensation) [mutant phenotype: PMID 9449664]
- Ednra acts causally upstream of or within neural crest cell development (occurs in mandible) [mutant phenotype: PMID 9449664]
- Ednra acts causally upstream of or within neural crest cell development (occurs in malleus) [mutant phenotype: PMID 9449664]
- Ednra acts causally upstream of or within in utero embryonic development [mutant phenotype: PMID 15327783]
- Ednra acts causally upstream of or within neural crest cell development (occurs in facial ganglion) [mutant phenotype: PMID 9449664]
- Ednra acts causally upstream of or within neural crest cell development (occurs in aorta) [mutant phenotype: PMID 9449664]
- Ednra acts causally upstream of or within G protein-coupled receptor signaling pathway [author statement supported by traceable reference: PMID 11546805]
- Ednra acts causally upstream of or within vasoconstriction [mutant phenotype: PMID 9826706]
- Ednra acts causally upstream of or within response to hypoxia [mutant phenotype: PMID 9449664]
- Ednra acts causally upstream of or within heart development (results in development of aortico-pulmonary spiral septum) [genetic interaction: PMID 15664398]
- Ednra acts causally upstream of or within neural crest cell development (occurs in basisphenoid bone) [mutant phenotype: PMID 9449664]
- Ednra acts causally upstream of or within neural crest cell development (occurs in trigeminal ganglion) [mutant phenotype: PMID 9449664]
- Ednra acts causally upstream of or within adenylate cyclase-inhibiting G protein-coupled receptor signaling pathway (occurs in collecting duct) [genetic interaction: PMID 15928212]
- Ednra acts causally upstream of or within neural crest cell development (occurs in incus) [mutant phenotype: PMID 9449664]
- Ednra acts causally upstream of or within regulation of D-glucose transmembrane transport [direct assay: PMID 11546805]
- Ednra acts causally upstream of or within neural crest cell development (occurs in Meckel's cartilage) [mutant phenotype: PMID 9449664]
- Ednra acts causally upstream of or within not regulation of blood pressure [mutant phenotype: PMID 15928212]
- Ednra acts causally upstream of or within neural crest cell development (occurs in middle ear mesenchyme) [mutant phenotype: PMID 9449664]
- Ednra acts causally upstream of or within heart development (results in development of pericardium) [genetic interaction: PMID 15664398]
- Ednra acts causally upstream of or within respiratory gaseous exchange by respiratory system [mutant phenotype: PMID 10626068]
- Ednra acts causally upstream of or within neural crest cell development (occurs in glossopharyngeal ganglion) [mutant phenotype: PMID 9449664]
- Ednra acts causally upstream of or within heart development (results in development of heart atrium) [genetic interaction: PMID 15664398]
- Ednra acts causally upstream of or within neural crest cell development (occurs in soft palate) [mutant phenotype: PMID 9449664]
- Ednra acts causally upstream of or within head development [mutant phenotype: PMID 15306564]
- Ednra has not protein tyrosine kinase activity [author statement supported by traceable reference: PMID 11546805]
- Ednra has protein binding; input Yes1 [physical interaction: PMID 11546805]
- Ednra has protein binding; input Edn1 [physical interaction: PMID 9449664]
- Ednra has protein binding; input Arrb1 [physical interaction: PMID 11546805]